Ligand: piracetam
Type: synthetic organic, approved drug

Targets:
1. GluA1 [GRIA1] (allosteric modulator, positive, non-selective; human)
2. GluA2 [GRIA2] (allosteric modulator, positive, non-selective; human)
3. GluA3 [GRIA3] (allosteric modulator, positive, non-selective; human)
4. GluA4 [GRIA4] (allosteric modulator, positive, non-selective; human)